Intracellular demand in Shigella flexneri 5 str. 8401
Subsystem of iSFV_1184, a genome-scale metabolic model of Shigella flexneri 5 str. 8401. It holds 7 reactions.

Boundary reactions, cytosol, leaves the system: P-Cresol; 5'-deoxyribose; Aminoacetaldehyde; S-Adenosyl-4-methylthio-2-oxobutanoate; (2R,4S)-2-methyl-2,3,3,4-tetrahydroxytetrahydrofuran; Oxamate.

Boundary reactions, periplasm, leaves the system: 2 3 2'3' Tetrakis beta hydroxymyristoyl D glucosaminyl 1 6 beta D glucosamine 1 4' bisphosphate.